RIN1: innate immunity interactions
Curated in InnateDB. Organism: Homo sapiens.

HRAS physically interacts with RIN1 (physical interaction). two hybrid, PMID 10545207; gst pull down, PMID 11784866; surface plasmon resonance, PMID 11784866; biochemical, PMID 9144171; two hybrid, PMID 15031288; two hybrid, PMID 7862125; pull down, PMID 7862125; nuclear magnetic resonance, PMID 24441586
RIN1 physically interacts with Hras1 (physical interaction). affinity chromatography technology, PMID 11784866
RIN1 physically interacts with YWHAB (physical interaction). two hybrid, PMID 11784866; coimmunoprecipitation, kidney cell line, PMID 11784866
SMAD2 interacts with RIN1 (physical association). tandem affinity purification, keratinocyte, keratinocyte cell line, PMID 18729074; affinity chromatography technology, PMID 18729074